# putrescine,NADPH:oxygen oxidoreductase (N-hydroxylating)
KEGG reaction R13286

[Equation]
Putrescine + NADPH + H+ + Oxygen <=> N-Hydroxyputrescine + NADP+ + H2O

[Compounds]
- H2O (C00001, H2O)
- NADPH (C00005, C21H30N7O17P3)
- NADP+ (C00006, C21H29N7O17P3)
- Oxygen (C00007, O2)
- H+ (C00080, H)
- Putrescine (C00134, C4H12N2)
- N-Hydroxyputrescine (C22888, C4H12N2O)

[Enzymes]
- putrescine N-hydroxylase (EC 1.14.13.252)
